Pathway: LPS lipid A biosynthesis
Organism: Bacteroides fragilis (strain ATCC 25285 / DSM 2151 / CCUG 4856 / JCM 11019 / LMG 10263 / NCTC 9343 / Onslow / VPI 2553 / EN-2)

Class: Bacterial outer membrane biogenesis

Member: UDP-3-O-acylglucosamine N-acyltransferase, gene lpxD (BF0829), UniProt Q5LH14, EC 2.3.1.191
  a UDP-3-O-[(3R)-3-hydroxyacyl]-alpha-D-glucosamine + a (3R)-hydroxyacyl-[ACP] = a UDP-2-N,3-O-bis[(3R)-3-hydroxyacyl]-alpha-D-glucosamine + holo-[ACP] + H(+) [RHEA:53836]
  Evidence for the pathway: by sequence model
